Pathway figure: Dynamic Bayesian Network Modeling of the Interplay between EGFR and Hedgehog Signaling
Paper: Dynamic Bayesian Network Modeling of the Interplay between EGFR and Hedgehog Signaling. Holger Fröhlich, et al. PLoS One. 2015;10(11):e0142646. PMC4646463, Fig 1
Text mining of the figure suggests these Homo sapiens genes: EGF, EGFR, PTCH1, SMO, HHIP, MTOR, SUFU, RPS6, AREG

Caption: Another transcriptional feedback is given in the EGFR pathway, where c-JUN/AP-1 transcribe AREG, which itself can stimulate the EGF receptor.
